MNXR181679: aldehyde dehydrogenase [NAD(P)+]

Reaction: NADH (MNXM10) + 2 H(+) (MNXM1) + (5Z,8Z,11Z,14Z,17Z)-eicosapentaenoate (MNXM727959) = isopimara-7,15-dienal (MNXM734844) + NAD(+) (MNXM8) + H2O (WATER)
Mass and charge balanced.
Compounds:
- NADH (MNXM10; chebi:57945), C21H27N7O14P2, charge -2, SMILES NC(=O)C1=CN([C@@H]2O[C@H](COP(=O)([O-])OP(=O)([O-])OC[C@H]3O[C@@H](N4C=NC5=C4N=CN=C5N)[C@H](O)[C@@H]3O)[C@@H](O)[C@H]2O)C=CC1
- H(+) (MNXM1; mnx:PROTON), H, charge 1, SMILES [H+]
- (5Z,8Z,11Z,14Z,17Z)-eicosapentaenoate (MNXM727959; chebi:58562), C20H29O2, charge -1, SMILES CC/C=C\C/C=C\C/C=C\C/C=C\C/C=C\CCCC(=O)[O-]
- isopimara-7,15-dienal (MNXM734844; chebi:52485), C20H30O, charge 0, SMILES C=C[C@@]1(C)CC[C@H]2C(=CC[C@@H]3[C@]2(C)CCC[C@@]3(C)C=O)C1
- NAD(+) (MNXM8; chebi:57540), C21H26N7O14P2, charge -1, SMILES NC(=O)C1=CC=C[N+]([C@@H]2O[C@H](COP(=O)([O-])OP(=O)([O-])OC[C@H]3O[C@@H](N4C=NC5=C4N=CN=C5N)[C@H](O)[C@@H]3O)[C@@H](O)[C@H]2O)=C1
- H2O (WATER; mnx:WATER), H2O, charge 0, SMILES [H]O[H]
EC numbers: 1.2.1.5 (aldehyde dehydrogenase [NAD(P)(+)])

The same reaction in each source database:
- ModelSEED rxn36360 (aldehyde dehydrogenase [NAD(P)+]; ALDEHYDE-DEHYDROGENASE-NADORNOP+-RXN.c.metaexp.5Z8Z11Z14Z17Z-EICOSAPENTAENOATE_CPD-8728_NAD_NADH; ALDH; aldehyde:NAD(P)+ oxidoreductase): H2O + NAD + Isopimaradienal = NADH + 2 H+ + Eicosapentaenoic acid
